Organism: Homo sapiens
Category: Metabolite Pathway / Drug Action

## Description
Zonisamide is a sulfonamide anticonvulsant used to treat partial seizures. It can be found under the brand names Zonegran and Zonisade and is administered as an oral capsule. Zonisamide is a sulfonamide anticonvulsant used as an adjunctive therapy in adults with partial-onset seizures. Zonisamide may act by blocking repetitive firing of voltage-gated sodium channels, leading to a reduction of T-type calcium channel currents. By stopping the spread of seizure discharges, zonisamide prevents the extensor component of tonic convulsion, restricts the spread of focal seizures and prevents the propagation of seizures from the cortex to subcortical structures. The mechanism of action by which zonisamide controls seizures has not been fully established. However, its antiepileptic properties may be due to its effects on sodium and calcium channels. Zonisamide blocks sodium channels and reduces voltage-dependent, transient inward currents, stabilizing neuronal membranes and suppressing neuronal hypersynchronization. It affects T-type calcium currents, but has no effect on L-type calcium currents. Zonisamide suppresses synaptically-driven electrical activity by altering the synthesis, release, and degradation of neurotransmitters, such as glutamate. The use of zonisamide may lead to potentially fatal reactions. Severe reactions such as Stevens-Johnson syndrome, toxic epidermal necrolysis, fulminant hepatic necrosis, agranulocytosis, and aplastic anemia have been reported in patients treated with sulfonamides such as zonisamide. Zonisamide may also lead to the development of serious hematological events, drug reaction with eosinophilia and systemic symptoms (DRESS) and multi-organ hypersensitivity, acute myopia and secondary angle closure glaucoma, as well as suicidal behaviour and ideation.

## Proteins
Glutamate receptor 1 (GRIA1, P42261); Glutamate receptor 2 (GRIA2, P42262); Glutamate [NMDA] receptor subunit epsilon-1 (GRIN2A, Q12879); Glutamate [NMDA] receptor subunit zeta-1 (GRIN1, Q05586); Glutamate [NMDA] receptor subunit epsilon-3 (GRIN2C, Q14957); Glutamate [NMDA] receptor subunit epsilon-2 (GRIN2B, Q13224); Glutamate [NMDA] receptor subunit epsilon-4 (GRIN2D, O15399); Glutamate [NMDA] receptor subunit 3A (GRIN3A, Q8TCU5); Glutamate [NMDA] receptor subunit 3B (GRIN3B, O60391); Sodium channel protein type 5 subunit alpha (SCN5A, Q14524); Voltage-dependent T-type calcium channel subunit alpha-1H (CACNA1H, O95180); Voltage-dependent T-type calcium channel subunit alpha-1G (CACNA1G, O43497); Potassium voltage-gated channel subfamily D member 2 (KCND2, Q9NZV8); Kv channel-interacting protein 2 (KCNIP2, Q9NS61)

## Compounds and other labels in the diagram
Calcium; Inhibition; Potassium; Sodium; Zonisamide

## References
PMID 29126136, PMID 18433351, PMID 7686468, PMID 20001433, PMID 14704463, PMID 9843794, PMID 10470851, PMID 10551270, PMID 11287421, PMID 10676964, PMID 11263977, PMID 1652753, PMID 1320959, PMID 1311100, PMID 8003671

Pathway: Zonisamide Action Pathway (SMP0126664, PW128267)